# Illudin M
KEGG compound C09687

Properties:
* Formula: C15H20O3
* Exact mass: 248.1412
* Mol weight: 248.32

Classification:
* Lipids > PR  Prenol lipids > PR01 Isoprenoids > PR0103 C15 isoprenoids (sesquiterpenes) > PR010359 Illudane and protoilludane sesquiterpenoids
* Natural toxins > Fungal toxins > Mushroom toxins > Terpenoids

Cross-references:
* CAS: 1146-04-9
* PubChem: 11877
* ChEBI: 5866
* LIPIDMAPS: LMPR0103590001
* KNApSAcK: C00003150
* NIKKAJI: J17.224C
